Prkcd: innate immunity interactions
Curated in InnateDB. Organism: Mus musculus.

- Complex of 3 interactors (physical association). anti bait coimmunoprecipitation, dendritic cell, bone marrow cell, PMID 22265677
- Complex of 4 interactors (physical association). anti tag coimmunoprecipitation, macrophage, bone marrow-derived macrophage, PMID 22885697
- MTOR interacts with Prkcd (physical association). anti tag coimmunoprecipitation, epithelial cell, breast adenocarcinoma cell line, PMID 15952059
- Prkcd interacts with Ldb3 (physical association). anti tag coimmunoprecipitation, PMID 10391924; affinity chromatography technology, PMID 10391924
- Prkcd interacts with Tnfrsf1a (physical association). coimmunoprecipitation, embryonic fibroblast cell line, PMID 19150425